MNXR163272: reaction in the MetaNetX namespace

Reaction: 42 Acetylglucosamine--N-acetylmuramoyl-(tetrapeptide) diphospho-undecaprenol dimer with L-(gly)5-D cross-link strand length 6 + 33 [2-(betaGlcNac)-Rbo-P]n-[2-(alphaGlcNac)-Rbo-P]-Gro-P-Gro-P-ManNAc-GlcNAc-PP-undecaprenol = 100 Peptidoglycan bound wall teichoic acid (N-acetyl-glucosamine charged)
Not balanced or not checked.
Compounds:
- Acetylglucosamine--N-acetylmuramoyl-(tetrapeptide) diphospho-undecaprenol dimer with L-(gly)5-D cross-link strand length 6 (MNXM1092423; biggM:PG_ST)
- [2-(betaGlcNac)-Rbo-P]n-[2-(alphaGlcNac)-Rbo-P]-Gro-P-Gro-P-ManNAc-GlcNAc-PP-undecaprenol (MNXM1092478; biggM:WTA40r_glcnac)
- Peptidoglycan bound wall teichoic acid (N-acetyl-glucosamine charged) (MNXM1092480; biggM:WTA40rgPG)

The same reaction in each source database:
- BiGG WTAPGT3: Peptidoglycan bound wall teichoic acid (N-acetyl-glucosamine charged) = 0.42 Acetylglucosamine--N-acetylmuramoyl-(tetrapeptide) diphospho-undecaprenol dimer with L-(gly)5-D cross-link strand length 6 + 0.33 [2-(betaGlcNac)-Rbo-P]n-[2-(alphaGlcNac)-Rbo-P]-Gro-P-Gro-P-ManNAc-GlcNAc-PP-undecaprenol
